A mathematical model (Homo sapiens)

Compartments: default (size 1); cytoplasm (size 940); nucleus (size 220)

Species
- EGF: in default; initial 0; fixed
- HRG: in default; initial 10; fixed
- A1: in cytoplasm; initial 182.352
- A1_2: in cytoplasm; initial 0
- A2: in cytoplasm; initial 25.387
- A2_2: in cytoplasm; initial 0
- A3: in cytoplasm; initial 13.0926
- A3_2: in cytoplasm; initial 0
- DUSPmRNA: in cytoplasm; initial 0
- ERK_c: in cytoplasm; initial 570.418
- pERK_c: in cytoplasm; initial 0
- ppERK_c: in cytoplasm; initial 0
- F: in cytoplasm; initial 0
- c_FOS_c: in cytoplasm; initial 0
- pc_FOS_c: in cytoplasm; initial 0
- c_FOSmRNA: in cytoplasm; initial 0
- FmRNA: in cytoplasm; initial 0
- Kin: in cytoplasm; initial 82.6657
- Kin_2: in cytoplasm; initial 0
- pMEK: in cytoplasm; initial 0
- MEK: in cytoplasm; initial 637.321
- DUSP_c: in cytoplasm; initial 0
- pDUSP_c: in cytoplasm; initial 0
- RSK_c: in cytoplasm; initial 353
- pRSK_c: in cytoplasm; initial 0
- RsD: in cytoplasm; initial 247.404
- RsT: in cytoplasm; initial 0
- CREB_n: in nucleus; initial 1000
- pCREB_n: in nucleus; initial 0
- ERK_n: in nucleus; initial 1624.9
- pERK_n: in nucleus; initial 0
- ppERK_n: in nucleus; initial 0
- Elk1_n: in nucleus; initial 1510
- pElk1_n: in nucleus; initial 0
- FOSn: in nucleus; initial 0
- FOSn_2: in nucleus; initial 0
- Fn: in nucleus; initial 0
- DUSP_n: in nucleus; initial 0
- pDUSP_n: in nucleus; initial 0
- pDUSP_n_ERK_n: in nucleus; initial 0
- pDUSP_n_pERK_n: in nucleus; initial 0
- pDUSP_n_ppERK_n: in nucleus; initial 0
- DUSP_n_ERK_n: in nucleus; initial 0
- DUSP_n_pERK_n: in nucleus; initial 0
- DUSP_n_ppERK_n: in nucleus; initial 0
- PreDUSPmRNA: in nucleus; initial 0
- PreFOSmRNA: in nucleus; initial 0
- PreFmRNA: in nucleus; initial 0
- pRSK_n: in nucleus; initial 0

Reactions
1. v001: ERK_c => pERK_c
   modifiers: pMEK (raises the rate), pERK_c
   rate = cytoplasm * function_4_v001(Fct, K1, K2, V1, ERK_c, pERK_c, pMEK)
2. v002: pERK_c => ppERK_c
   modifiers: pMEK (raises the rate), ERK_c (lowers the rate)
   rate = cytoplasm * function_4_v002(Fct, K1, K2, V2, ERK_c, pERK_c, pMEK)
3. v003: pERK_c => ERK_c
   modifier: ppERK_c (lowers the rate)
   rate = cytoplasm * function_4_v003(K3, K4, V3, pERK_c, ppERK_c)
4. v004: ppERK_c => pERK_c
   modifier: pERK_c
   rate = cytoplasm * function_4_v004(K3, K4, V4, pERK_c, ppERK_c)
5. v005: pERK_n => ERK_n
   modifier: ppERK_n (lowers the rate)
   rate = nucleus * function_4_v005(K5, K6, V5, pERK_n, ppERK_n)
6. v006: ppERK_n => pERK_n
   modifier: pERK_n
   rate = nucleus * function_4_v006(K5, K6, V6, pERK_n, ppERK_n)
7. v007: ERK_c <=> ERK_n
   rate = function_4_v007(KexERK, KimERK, Vc, Vn, ERK_c, ERK_n)
8. v008: pERK_c <=> pERK_n
   rate = function_4_v008(KexERKP, KimERKP, Vc, Vn, pERK_c, pERK_n)
9. v009: ppERK_c <=> ppERK_n
   rate = function_4_v009(KexERKPP, KimERKPP, Vc, Vn, ppERK_c, ppERK_n)
10. v010: (nothing) => PreDUSPmRNA
   modifier: ppERK_n (raises the rate)
   rate = nucleus * function_4_v010(K10, V10, n10, ppERK_n)
11. v011: PreDUSPmRNA => DUSPmRNA
   rate = function_4_v011(Vn, p11, PreDUSPmRNA)
12. v012: DUSPmRNA => (nothing)
   rate = cytoplasm * p12 * DUSPmRNA
13. v013: (nothing) => DUSP_c
   modifier: DUSPmRNA (raises the rate)
   rate = cytoplasm * function_4_v013(p13, DUSPmRNA)
14. v014: DUSP_c => pDUSP_c
   modifier: ppERK_c (raises the rate)
   rate = cytoplasm * function_4_v014(K14, V14, ppERK_c, DUSP_c)
15. v015: pDUSP_c => DUSP_c
   rate = cytoplasm * function_4_v015(K15, V15, pDUSP_c)
16. v016: DUSP_c => (nothing)
   rate = cytoplasm * p16 * DUSP_c
17. v017: pDUSP_c => (nothing)
   rate = cytoplasm * p17 * pDUSP_c
18. v018: DUSP_c <=> DUSP_n
   rate = function_4_v018(KexDUSP, KimDUSP, Vc, Vn, DUSP_n, DUSP_c)
19. v019: pDUSP_c <=> pDUSP_n
   rate = function_4_v019(KexDUSPP, KimDUSPP, Vc, Vn, pDUSP_c, pDUSP_n)
20. v020: DUSP_n => pDUSP_n
   modifier: ppERK_n (raises the rate)
   rate = nucleus * function_4_v020(K20, V20, ppERK_n, DUSP_n)
21. v021: pDUSP_n => DUSP_n
   rate = nucleus * function_4_v021(K21, V21, pDUSP_n)
22. v022: DUSP_n => (nothing)
   rate = nucleus * p22 * DUSP_n
23. v023: pDUSP_n => (nothing)
   rate = nucleus * p23 * pDUSP_n
24. v024: RSK_c => pRSK_c
   modifier: ppERK_c (raises the rate)
   rate = cytoplasm * function_4_v024(K24, V24, ppERK_c, RSK_c)
25. v025: pRSK_c => RSK_c
   rate = cytoplasm * function_4_v025(K25, V25, pRSK_c)
26. v026: pRSK_c <=> pRSK_n
   rate = function_4_v026(KexRSKP, KimRSKP, Vc, Vn, pRSK_n, pRSK_c)
27. v027: CREB_n => pCREB_n
   modifier: pRSK_n (raises the rate)
   rate = nucleus * function_4_v027(K27, V27, CREB_n, pRSK_n)
28. v028: pCREB_n => CREB_n
   rate = nucleus * function_4_v028(K28, V28, pCREB_n)
29. v029: Elk1_n => pElk1_n
   modifier: ppERK_n (raises the rate)
   rate = nucleus * function_4_v029(K29, V29, ppERK_n, Elk1_n)
30. v030: pElk1_n => Elk1_n
   rate = nucleus * function_4_v030(K30, V30, pElk1_n)
31. v031: (nothing) => PreFOSmRNA
   modifiers: pCREB_n (raises the rate), pElk1_n (raises the rate), Fn (lowers the rate)
   rate = nucleus * function_4_v031(K31, KF31, V31, n31, nF31, Fn, pCREB_n, pElk1_n)
32. v032: PreFOSmRNA => c_FOSmRNA
   rate = function_4_v032(Vn, p32, PreFOSmRNA)
33. v033: c_FOSmRNA => (nothing)
   rate = cytoplasm * p33 * c_FOSmRNA
34. v034: (nothing) => c_FOS_c
   modifier: c_FOSmRNA (raises the rate)
   rate = cytoplasm * function_4_v034(p34, c_FOSmRNA)
35. v035: c_FOS_c => pc_FOS_c
   modifier: ppERK_c (raises the rate)
   rate = cytoplasm * function_4_v035(K35, V35, c_FOS_c, ppERK_c)
36. v036: c_FOS_c => pc_FOS_c
   modifier: pRSK_c (raises the rate)
   rate = cytoplasm * function_4_v036(K36, V36, c_FOS_c, pRSK_c)
37. v037: pc_FOS_c => c_FOS_c
   rate = cytoplasm * function_4_v037(K37, V37, pc_FOS_c)
38. v038: c_FOS_c => (nothing)
   rate = cytoplasm * p38 * c_FOS_c
39. v039: pc_FOS_c => (nothing)
   rate = cytoplasm * p39 * pc_FOS_c
40. v040: c_FOS_c <=> FOSn
   rate = function_4_v040(KexFOS, KimFOS, Vc, Vn, c_FOS_c, FOSn)
41. v041: pc_FOS_c <=> FOSn_2
   rate = function_4_v041(KexFOSP, KimFOSP, Vc, Vn, pc_FOS_c, FOSn_2)
42. v042: FOSn => FOSn_2
   modifier: ppERK_n (raises the rate)
   rate = nucleus * function_4_v042(K42, V42, ppERK_n, FOSn)
43. v043: FOSn => FOSn_2
   modifier: pRSK_n (raises the rate)
   rate = nucleus * function_4_v043(K43, V43, FOSn, pRSK_n)
44. v044: FOSn_2 => FOSn
   rate = nucleus * function_4_v044(K44, V44, FOSn_2)
45. v045: FOSn => (nothing)
   rate = nucleus * p45 * FOSn
46. v046: FOSn_2 => (nothing)
   rate = nucleus * p46 * FOSn_2
47. v047: pDUSP_n + ppERK_n <=> pDUSP_n_ppERK_n
   rate = nucleus * (p52 * pDUSP_n * ppERK_n - m52 * pDUSP_n_ppERK_n)
48. v048: pDUSP_n_ppERK_n => pDUSP_n + pERK_n
   rate = nucleus * p53 * pDUSP_n_ppERK_n
49. v049: pDUSP_n + pERK_n <=> pDUSP_n_pERK_n
   rate = nucleus * (p54 * pDUSP_n * pERK_n - m54 * pDUSP_n_pERK_n)
50. v050: pDUSP_n_pERK_n => pDUSP_n + ERK_n
   rate = nucleus * p55 * pDUSP_n_pERK_n
51. v051: pDUSP_n + ERK_n <=> pDUSP_n_ERK_n
   rate = nucleus * (p56 * pDUSP_n * ERK_n - m56 * pDUSP_n_ERK_n)
52. v052: DUSP_n + ppERK_n <=> DUSP_n_ppERK_n
   rate = nucleus * (p47 * DUSP_n * ppERK_n - m47 * DUSP_n_ppERK_n)
53. v053: DUSP_n_ppERK_n => DUSP_n + pERK_n
   rate = nucleus * p48 * DUSP_n_ppERK_n
54. v054: DUSP_n + pERK_n <=> DUSP_n_pERK_n
   rate = nucleus * (p49 * DUSP_n * pERK_n - m49 * DUSP_n_pERK_n)
55. v055: DUSP_n_pERK_n => DUSP_n + ERK_n
   rate = nucleus * p50 * DUSP_n_pERK_n
56. v056: DUSP_n + ERK_n <=> DUSP_n_ERK_n
   rate = nucleus * (p51 * DUSP_n * ERK_n - m51 * DUSP_n_ERK_n)
57. v057: (nothing) => PreFmRNA
   modifier: FOSn_2
   rate = nucleus * function_4_v057(K57, V57, n57, FOSn_2)
58. v058: PreFmRNA => FmRNA
   rate = function_4_v058(Vn, p58, PreFmRNA)
59. v059: FmRNA => (nothing)
   rate = cytoplasm * p59 * FmRNA
60. v060: (nothing) => F
   modifier: FmRNA (raises the rate)
   rate = cytoplasm * function_4_v060(p60, FmRNA)
61. v061: F => (nothing)
   rate = cytoplasm * p61 * F
62. v062: F <=> Fn
   rate = function_4_v062(KexF, KimF, Vc, Vn, F, Fn)
63. v063: Fn => (nothing)
   rate = nucleus * function_4_v063(cytoplasm, nucleus, p63, Fn)
64. v101: A1 => A1_2
   modifier: EGF (raises the rate)
   rate = cytoplasm * function_4_v101(K101, V101, A1, EGF)
65. v102: A1_2 => A1
   rate = cytoplasm * function_4_v102(K102, V102, A1_2)
66. v103: A2 => A2_2
   modifier: HRG (raises the rate)
   rate = cytoplasm * function_4_v103(K103, V103, A2, HRG)
67. v104: A2_2 => A2
   rate = cytoplasm * function_4_v104(K104, V104, A2_2)
68. v105: RsD => RsT
   modifier: EGF (raises the rate)
   rate = cytoplasm * function_4_v105(K105, V105, EGF, RsD)
69. v106: RsD => RsT
   modifier: HRG (raises the rate)
   rate = cytoplasm * function_4_v106(K106, V106, HRG, RsD)
70. v107: RsT => RsD
   modifier: A1_2 (raises the rate)
   rate = cytoplasm * function_4_v107(K107, V107, A1_2, RsT)
71. v108: RsT => RsD
   modifier: A2_2 (raises the rate)
   rate = cytoplasm * function_4_v108(K108, V108, A2_2, RsT)
72. v109: A3 => A3_2
   modifier: HRG (raises the rate)
   rate = cytoplasm * function_4_v109(K109, V109, HRG, A3)
73. v110: A3_2 => A3
   rate = cytoplasm * function_4_v110(K110, V110, A3_2)
74. v111: Kin => Kin_2
   modifier: HRG (raises the rate)
   rate = cytoplasm * function_4_v111(K111, V111, HRG, Kin)
75. v112: Kin_2 => Kin
   modifier: A3_2 (raises the rate)
   rate = cytoplasm * function_4_v112(K112, V112, A3_2, Kin_2)
76. v113: MEK => pMEK
   modifier: RsT (raises the rate)
   rate = cytoplasm * function_4_v113(K113, V113, RsT, MEK)
77. v114: MEK => pMEK
   modifier: Kin_2 (raises the rate)
   rate = cytoplasm * function_4_v114(K114, V114, Kin_2, MEK)
78. v115: pMEK => MEK
   rate = cytoplasm * function_4_v115(K115, V115, pMEK)

Functions
- function_4_v003(K3, K4, V3, pERK_c, ppERK_c) = V3 * pERK_c / (K3 * (1 + ppERK_c / K4) + pERK_c)
- function_4_v004(K3, K4, V4, pERK_c, ppERK_c) = V4 * ppERK_c / (K4 * (1 + pERK_c / K3) + ppERK_c)
- function_4_v005(K5, K6, V5, pERK_n, ppERK_n) = V5 * pERK_n / (K5 * (1 + ppERK_n / K6) + pERK_n)
- function_4_v006(K5, K6, V6, pERK_n, ppERK_n) = V6 * ppERK_n / (K6 * (1 + pERK_n / K5) + ppERK_n)
- function_4_v007(KexERK, KimERK, Vc, Vn, ERK_c, ERK_n) = KimERK * Vc * ERK_c - KexERK * Vn * ERK_n
- function_4_v008(KexERKP, KimERKP, Vc, Vn, pERK_c, pERK_n) = KimERKP * Vc * pERK_c - KexERKP * Vn * pERK_n
- function_4_v015(K15, V15, pDUSP_c) = V15 * pDUSP_c / (K15 + pDUSP_c)
- function_4_v018(KexDUSP, KimDUSP, Vc, Vn, DUSP_n, DUSP_c) = KimDUSP * Vc * DUSP_c - KexDUSP * Vn * DUSP_n
- function_4_v019(KexDUSPP, KimDUSPP, Vc, Vn, pDUSP_c, pDUSP_n) = KimDUSPP * Vc * pDUSP_c - KexDUSPP * Vn * pDUSP_n
- function_4_v020(K20, V20, ppERK_n, DUSP_n) = V20 * ppERK_n * DUSP_n / (K20 + DUSP_n)
- function_4_v021(K21, V21, pDUSP_n) = V21 * pDUSP_n / (K21 + pDUSP_n)
- function_4_v024(K24, V24, ppERK_c, RSK_c) = V24 * ppERK_c * RSK_c / (K24 + RSK_c)
- function_4_v001(Fct, K1, K2, V1, ERK_c, pERK_c, MEKc) = V1 * Fct * MEKc * ERK_c / (K1 * (1 + pERK_c / K2) + ERK_c)
- function_4_v009(KexERKPP, KimERKPP, Vc, Vn, ppERK_c, ppERK_n) = KimERKPP * Vc * ppERK_c - KexERKPP * Vn * ppERK_n
- function_4_v010(K10, V10, n10, ppERK_n) = V10 * ppERK_n^n10 / (K10^n10 + ppERK_n^n10)
- function_4_v011(Vn, p11, PreDUSPmRNA) = p11 * Vn * PreDUSPmRNA
- function_4_v013(p13, DUSPmRNA) = p13 * DUSPmRNA
- function_4_v014(K14, V14, ppERK_c, DUSP_c) = V14 * ppERK_c * DUSP_c / (K14 + DUSP_c)
- function_4_v002(Fct, K1, K2, V2, ERK_c, pERK_c, MEKc) = V2 * Fct * MEKc * pERK_c / (K2 * (1 + ERK_c / K1) + pERK_c)
- function_4_v029(K29, V29, ppERK_n, Elk1_n) = V29 * ppERK_n * Elk1_n / (K29 + Elk1_n)
- function_4_v025(K25, V25, pRSK_c) = V25 * pRSK_c / (K25 + pRSK_c)
- function_4_v026(KexRSKP, KimRSKP, Vc, Vn, pRSK_n, pRSK_c) = KimRSKP * Vc * pRSK_c - KexRSKP * Vn * pRSK_n
- function_4_v032(Vn, p32, PreFOSmRNA) = p32 * Vn * PreFOSmRNA
- function_4_v034(p34, c_FOSmRNA) = p34 * c_FOSmRNA
- function_4_v035(K35, V35, c_FOS_c, ppERK_c) = V35 * ppERK_c * c_FOS_c / (K35 + c_FOS_c)
- function_4_v036(K36, V36, c_FOS_c, pRSK_c) = V36 * pRSK_c * c_FOS_c / (K36 + c_FOS_c)
- function_4_v037(K37, V37, pc_FOS_c) = V37 * pc_FOS_c / (K37 + pc_FOS_c)
- function_4_v027(K27, V27, CREB_n, pRSK_n) = V27 * pRSK_n * CREB_n / (K27 + CREB_n)
- function_4_v028(K28, V28, pCREB_n) = V28 * pCREB_n / (K28 + pCREB_n)
- function_4_v030(K30, V30, pElk1_n) = V30 * pElk1_n / (K30 + pElk1_n)
- function_4_v031(K31, KF31, V31, n31, nF31, Fn, pCREB_n, pElk1_n) = V31 * (pCREB_n * pElk1_n)^n31 / (K31^n31 + (pCREB_n * pElk1_n)^n31 + (Fn / KF31)^nF31)
- function_4_v040(KexFOS, KimFOS, Vc, Vn, c_FOS_c, FOSn) = KimFOS * Vc * c_FOS_c - KexFOS * Vn * FOSn
- function_4_v041(KexFOSP, KimFOSP, Vc, Vn, pc_FOS_c, FOSn_2) = KimFOSP * Vc * pc_FOS_c - KexFOSP * Vn * FOSn_2
- function_4_v042(K42, V42, ppERK_n, FOSn) = V42 * ppERK_n * FOSn / (K42 + FOSn)
- function_4_v043(K43, V43, FOSn, pRSK_n) = V43 * pRSK_n * FOSn / (K43 + FOSn)
- function_4_v044(K44, V44, FOSn_2) = V44 * FOSn_2 / (K44 + FOSn_2)
- function_4_v057(K57, V57, n57, FOSn_2) = V57 * FOSn_2^n57 / (K57^n57 + FOSn_2^n57)
- function_4_v058(Vn, p58, PreFmRNA) = p58 * Vn * PreFmRNA
- function_4_v060(p60, FmRNA) = p60 * FmRNA
- function_4_v062(KexF, KimF, Vc, Vn, F, Fn) = KimF * Vc * F - KexF * Vn * Fn
- function_4_v063(cytoplasm, nucleus, p63, Fn) = cytoplasm * p63 * Fn / nucleus
- function_4_v101(K101, V101, A1, EGF) = V101 * EGF * A1 / (K101 + A1)
- function_4_v102(K102, V102, A1_2) = V102 * A1_2 / (K102 + A1_2)
- function_4_v103(K103, V103, A2, HRG) = V103 * HRG * A2 / (K103 + A2)
- function_4_v104(K104, V104, A2_2) = V104 * A2_2 / (K104 + A2_2)
- function_4_v105(K105, V105, EGF, RsD) = V105 * EGF * RsD / (K105 + RsD)
- function_4_v106(K106, V106, HRG, RsD) = V106 * HRG * RsD / (K106 + RsD)
- function_4_v107(K107, V107, A1_2, RsT) = V107 * A1_2 * RsT / (K107 + RsT)
- function_4_v108(K108, V108, A2_2, RsT) = V108 * A2_2 * RsT / (K108 + RsT)
- function_4_v109(K109, V109, HRG, A3) = V109 * HRG * A3 / (K109 + A3)
- function_4_v110(K110, V110, A3_2) = V110 * A3_2 / (K110 + A3_2)
- function_4_v111(K111, V111, HRG, Kin) = V111 * HRG * Kin / (K111 + Kin)
- function_4_v112(K112, V112, A3_2, Kin_2) = V112 * A3_2 * Kin_2 / (K112 + Kin_2)
- function_4_v113(K113, V113, RsT, pMEK_c) = V113 * RsT * pMEK_c / (K113 + pMEK_c)
- function_4_v114(K114, V114, Kin_2, pMEK_c) = V114 * Kin_2 * pMEK_c / (K114 + pMEK_c)
- function_4_v115(K115, V115, MEKc) = V115 * MEKc / (K115 + MEKc)

Parameters
V2 = 0.22; V3 = 0.72; K3 = 160; V4 = 0.648; K4 = 60; V5 = 19.4987; K5 = 29.9407; V6 = 19.4987; K6 = 29.9407; KimERK = 0.012; KexERK = 0.018; KimERKP = 0.012
KexERKP = 0.018; KimERKPP = 0.011; KexERKPP = 0.013; V10 = 29.2411; K10 = 169.047; n10 = 3.97085; p11 = 0.000126129; p12 = 0.00787576; p13 = 0.00124575; V14 = 5.63695; K14 = 34180.5; V15 = 2.99235
K15 = 0.00117216; p16 = 0.000257; p17 = 4.81e-05; KimDUSP = 0.0242698; KexDUSP = 0.0704679; KimDUSPP = 0.0242698; KexDUSPP = 0.0704679; V20 = 0.157679; K20 = 735599; V21 = 0.00564812; K21 = 387.838; p22 = 0.000257
p23 = 4.81e-05; V24 = 0.550346; K24 = 29516.1; V1 = 0.342848; K1 = 307.042; V25 = 10.0906; K25 = 0.91394; KimRSKP = 0.0259251; KexRSKP = 0.129804; V27 = 19.2312; K27 = 441.583; V28 = 6.57476
K28 = 14.9918; V29 = 0.51853; K29 = 21312.7; V30 = 13.7948; K30 = 15.044; V31 = 0.655214; K31 = 185.976; n31 = 1.988; p32 = 0.00328443; p33 = 0.000601234; p34 = 7.64816e-05; V35 = 8.90764
K35 = 8562.74; V36 = 0.000597315; K36 = 528.552; V37 = 1.74585; K37 = 0.0703792; p38 = 0.000257; p39 = 4.81e-05; KimFOS = 0.545285; KexFOS = 0.13325; KimFOSP = 0.545285; KexFOSP = 0.13325; V42 = 0.909969
K42 = 3992.06; V43 = 0.0767175; K43 = 1157.12; V44 = 0.0783443; K44 = 0.0511682; p45 = 0.000257; p46 = 4.81e-05; p47 = 0.00167081; m47 = 15.8078; p48 = 0.68602; p49 = 0.314471; m49 = 2.33546
p50 = 26.5948; p51 = 0.0164683; m51 = 9.54431; Fct = 0.7485; p52 = 0.00167081; m52 = 15.8078; p53 = 0.68602; p54 = 0.314471; m54 = 2.33546; p55 = 26.5948; p56 = 0.0164683; m56 = 9.54431
V57 = 1.02683; K57 = 0.63749; n57 = 3.58446; p58 = 0.000270488; p59 = 0.00144389; p60 = 0.00244816; p61 = 3.49861e-05; KimF = 0.0198988; KexF = 0.396951; p63 = 4.13466e-05; KF31 = 0.0138444; nF31 = 2.80034
K2 = 350; Vn = 220; Vc = 940; V101 = 0.0180745; K101 = 3475.17; V102 = 0.0985815; K102 = 237.2; V103 = 0.35734; K103 = 1334.13; V104 = 4.63575; K104 = 4046.71; V105 = 0.053937
K105 = 1.0279; V106 = 0.109304; K106 = 606.871; V107 = 5.29109; K107 = 424.688; V108 = 0.0343615; K108 = 11.5048; V109 = 0.137431; K109 = 7424.82; V110 = 0.0825869; K110 = 425.527; V111 = 0.0248747
K111 = 858.342; V112 = 0.885098; K112 = 4665.22; V113 = 0.053773; K113 = 20.5081; V114 = 0.0395706; K114 = 7.7742; V115 = 13.7424; K115 = 2122.05

This is Nakakuki2010_CellFateDecision_Mechanistic (BioModels BIOMD0000000250).

Organism: Homo sapiens
Publication: PMID 20493519
Annotated as: KEGG hsa04010, GO:0035559, GO:0038029, Reactome REACT_634, Reactome REACT_9417

This mechanistic model describes the activation of immediate early genes such as cFos after EGF or heregulin (HRG) stimulation of the MAPK pathway. Phosphorylated cFos is a key transcription factor triggering downstream cascades of cell fate determination. The model can explain how the switch-like response of p-cFos emerges from the spatiotemporal dynamics. This mechanistic model comprises the explicit reaction kinetics of the signal transduction pathway, the transcriptional and the posttranslational feedback and feedforward loops. In the below article, two different mechanistic models have been studied, the first one based on previously known interactions but failing to account for the experimental data and the second one including additional interactions which were discovered and confirmed by new experiments. The mechanistic model encoded here is the second one, the extended and at the time of creation most complete model of cell fate decision making in response to different doses of EGF or HRG stimulation. The encoded parameter set corresponds to 10mM HRG stimulation as shown in Fig.1 of the article. The Supplementary Methods of the article provide further parameter sets that allow simulations for different ligands and different doses. A corresponding core model is available from http://www.ebi.ac.uk/biomodels/ as MODEL1003170000.
Ligand-specific c-Fos expression emerges from the spatiotemporal control of ErbB network dynamics.
Takashi Nakakuki(1), Marc R. Birtwistle(2,3,4), Yuko Saeki(1,5), Noriko Yumoto(1,5), Kaori Ide(1), Takeshi Nagashima(1,5), Lutz Brusch(6), Babatunde A. Ogunnaike(3), Mariko Hatakeyama(1,5), and Boris N. Kholodenko(2,4); Cell In Press, online 20 May 2010 , doi: 10.1016/j.cell.2010.03.054
(1) RIKEN Advanced Science Institute, Computational Systems Biology Research Group, Advanced Computational Sciences Department, 1-7-22 Tsurumi-ku, Yokohama, Kanagawa, 230-0045, Japan
(2) Systems Biology Ireland, University College Dublin, Belfield, Dublin 4, Ireland
(3) University of Delaware, Department of Chemical Engineering, 150 Academy St., Newark, DE 19716, USA
(4) Thomas Jefferson University, Department of Pathology, Anatomy, and Cell Biology, 1020 Locust Street, Philadelphia, PA 19107, USA
(5) RIKEN Research Center for Allergy and Immunology, Laboratory for Cellular Systems Modeling, 1-7-22 Tsurumi-ku, Yokohama, 230-0045, Japan
(6) Dresden University of Technology, Center for Information Services and High Performance Computing, 01062 Dresden, Germany